Type: metabolite, approved drug

Targets:
1. Estrogen receptor-α [ESR1] (agonist; pKi 8.7; human; PMID 9048584)
2. Estrogen receptor-β [ESR2] (agonist; pKi 8.4; human; PMID 9048584)

Ligand: estriol